Activation of cAMP-dependent protein kinase, PKA (SMP0063764, PW064756)

Organism: Homo sapiens
Category: Protein Pathway / Protein/Peptide Hormone-Mediated; Kinase Signaling; Cellular Response

Description
cAMP dependent protein kinase is a signalling molecule, found in the nucleus and cytoplasm of cells. Cellular regulation and signal transduction in eukaryotic cells is driven by the phosphorylation of proteins. cAMP dependent protein kinase is created as an active enzyme, which is made possible by a fully phosphorylated activation loop.

Proteins
Gβ (GNB1, P62873); Adenylate cyclase type 10 (ADCY10, Q96PN6); cAMP-dependent protein kinase catalytic subunit beta (PRKACB, P22694); G protein-coupled receptor; Guanine nucleotide-binding protein G(T) subunit gamma-T1 (GNGT1, P63211); Guanine nucleotide-binding protein G(s) subunit alpha isoforms XLas (GNAS, Q5JWF2); Guanine nucleotide-binding protein G(s) subunit alpha isoforms short (GNAS, P63092); cAMP-dependent protein kinase type II-beta regulatory subunit (PRKAR2B, P31323); cAMP-dependent protein kinase type II-alpha regulatory subunit (PRKAR2A, P13861); cAMP-dependent protein kinase type I-beta regulatory subunit (PRKAR1B, P31321); cAMP-dependent protein kinase type I-alpha regulatory subunit (PRKAR1A, P10644); cAMP-dependent protein kinase catalytic subunit gamma (PRKACG, P22612); cAMP-dependent protein kinase catalytic subunit alpha (PRKACA, P17612)

Metabolites
Adenosine triphosphate; Guanosine diphosphate; Guanosine triphosphate; Phosphate; Pyrophosphate; cAMP

Reactions and transport
1. Guanine nucleotide-binding protein alpha-beta-gamma (GNAS, GNB1, GNGT1) + G protein-coupled receptor + Guanosine triphosphate + Guanosine diphosphate => Guanine nucleotide-binding protein G(s) subunit alpha isoforms XLas (GNAS) + Adenylate cyclase type 10 (ADCY10) + Guanosine triphosphate + Guanosine diphosphate; in Cytoplasm
2. Guanine nucleotide-binding protein G(s) subunit alpha isoforms XLas (GNAS) + Guanosine triphosphate => Guanine nucleotide-binding protein G(s) subunit alpha isoforms XLas (GNAS) + Phosphate + Guanosine diphosphate; in Cytoplasm
3. Adenosine triphosphate => Pyrophosphate + cAMP; catalysed by Adenylate cyclase type 10 (ADCY10); in Cytoplasm
4. Protein kinase A (PRKAR2B, PRKAR1A, PRKAR1B, PRKACA, PRKACG, PRKAR2A, PRKACB) + 4 cAMP <=> 2 Protein kinase A regulatory subunit (PRKAR2B, PRKAR1B, PRKAR1A, PRKAR2A) + 2 Protein kinase A catalytic subunit (PRKACA, PRKACG, PRKACB); in Cytoplasm

Regulation
Gαs activates (+) Guanine nucleotide-binding protein alpha-beta-gamma (GNAS, GNB1, GNGT1)
Guanine nucleotide-binding protein alpha-beta-gamma (GNAS, GNB1, GNGT1) activates (+) Guanine nucleotide-binding protein gamma-beta (GNB1, GNGT1)

Linked pathways
PKA Regulated Pathways

References
PMID 9707564, PMID 3093273, PMID 3131741, PMID 3127824, PMID 8661128, PMID 8500562, PMID 12690205, PMID 27108799, PMID 3095147, PMID 16710414, PMID 10749992, PMID 9707596, PMID 11067869